# Transferred to 2.1.1.181 and 2.1.1.182 and 2.1.1.183 and 2.1.1.184
EC 2.1.1.48
Class: Transferases > Transferring one-carbon groups > Methyltransferases

Comment
* Transferred entry: rRNA (adenine-N6-)-methyltransferase. Now covered by EC 2.1.1.181 [23S rRNA (adenine1618-N6)-methyltransferase], EC 2.1.1.182 [16S rRNA adenine1518-N6/adenine1519-N6)-dimethyltransferase], EC 2.1.1.183 [18S rRNA (adenine1779-N6/adenine1780-N6)-dimethyltransferase] and EC 2.1.1.184 [23S rRNA (adenine2085-N6)-dimethyltransferase]

History
* EC 2.1.1.48 created 1976, deleted 2010
